C5a-C6a:S2a+*-*+O6a:C2b+O5a-C2b+O6a
KEGG reaction class RC00131 (atom-type changes at the reaction centre, the different atoms and the matched atoms)

Substrate-product pairs:
- Feruloyl-CoA / Ferulate
- (E)-4-(Trimethylammonio)but-2-enoate / (E)-4-(Trimethylammonio)but-2-enoyl-CoA
- Acrylic acid / Propenoyl-CoA
- Caffeoyl-CoA / Caffeate
- Sinapoyl-CoA / Sinapate
- 3-Indoleacrylate / 3-(Indol-3-yl)acryloyl-CoA
- (E)-Glutaconate / Glutaconyl-1-CoA
- 5-Hydroxyferulic acid / 5-Hydroxyferuloyl-CoA
- p-Coumaroyl-CoA / 4-Coumarate
- Geranic acid / trans-Geranyl-CoA
- trans-Cinnamate / (E)-Cinnamoyl-CoA
- trans-Cinnamate / Cinnamoyl-CoA

Reactions:
- Ferulate + CoA + ATP <=> Feruloyl-CoA + Products of ATP breakdown (R05744)
- (E)-4-(Trimethylammonio)but-2-enoyl-CoA + L-Carnitine <=> (E)-4-(Trimethylammonio)but-2-enoate + L-Carnitinyl-CoA (R10643)
- Acrylic acid <=> Propenoyl-CoA (R13454)
- Dihydrocaffeoyl-CoA + Caffeate <=> 3,4-Dihydroxyphenylpropanoate + Caffeoyl-CoA (R11206)
- ATP + Sinapate + CoA <=> AMP + Diphosphate + Sinapoyl-CoA (R02221)
- 3-(Indol-3-yl)acryloyl-CoA + (R)-(Indol-3-yl)lactate <=> 3-Indoleacrylate + (R)-3-(Indol-3-yl)lactoyl-CoA (R12493)
- Acetyl-CoA + (E)-Glutaconate <=> Acetate + Glutaconyl-1-CoA (R03884)
- 5-Hydroxyferulic acid + CoA + ATP <=> 5-Hydroxyferuloyl-CoA + AMP + Diphosphate (R06583)
- ATP + 4-Coumarate + CoA <=> AMP + Diphosphate + p-Coumaroyl-CoA (R01616)
- Geranic acid + CoA <=> trans-Geranyl-CoA + H2O (R08097)
- (E)-Cinnamoyl-CoA + Phenyllactate <=> trans-Cinnamate + (R)-Phenyllactyl-CoA (R07796)
- Acetyl-CoA + Acrylic acid <=> Acetate + Propenoyl-CoA (R05509)
- p-Coumaroyl-CoA + (R)-3-(4-Hydroxyphenyl)lactate <=> 4-Coumarate + (R)-3-(4-Hydroxyphenyl)lactoyl-CoA (R12492)
- ATP + Caffeate + CoA <=> AMP + Diphosphate + Caffeoyl-CoA (R01943)
- ATP + trans-Cinnamate + CoA <=> AMP + Diphosphate + Cinnamoyl-CoA (R02255)
- ATP + Ferulate + CoA <=> AMP + Diphosphate + Feruloyl-CoA (R02194)

Pathways:
- Ubiquinone and other terpenoid-quinone biosynthesis (rn00130)
- Aminobenzoate degradation (rn00627)
- Styrene degradation (rn00643)
- Pinene, camphor and geraniol degradation (rn00907)
- Sulfur metabolism (rn00920)
- Phenylpropanoid biosynthesis (rn00940)
- Metabolic pathways (rn01100)
- Biosynthesis of secondary metabolites (rn01110)
- Microbial metabolism in diverse environments (rn01120)

Orthologs:
- glutaconate CoA-transferase, subunit A [EC:2.8.3.12] (K01039)
- glutaconate CoA-transferase, subunit B [EC:2.8.3.12] (K01040)
- 4-coumarate--CoA ligase [EC:6.2.1.12] (K01904)
- L-carnitine CoA-transferase [EC:2.8.3.21] (K08298)
- trans-feruloyl-CoA synthase [EC:6.2.1.34] (K12508)
- cinnamoyl-CoA:phenyllactate CoA-transferase [EC:2.8.3.17] (K13607)
- CoA transferase (K28070)
